Carfloglitazar (INN)
KEGG drug D12484

[Properties]
  Formula: C36H29FN2O4
  Exact mass: 572.2111
  Mol weight: 572.62

[Efficacy]
  Antidiabetic, Peroxisome proliferator-activated receptor (PPAR) agonist

[Targets]
  NR1C1 (PPARA)
  NR1C3 (PPARG)

[Pathways of the targets]
  PPAR signaling pathway (hsa03320)
  Glucagon signaling pathway (hsa04922)

[Class]
  Antidiabetic agent
  DG01685  Insulin sensitizer
  DG01795  PPAR gamma agonist
  DG01732  Non-thiazolidinedione type PPAR agonist

[Classification]
  Anatomical Therapeutic Chemical (ATC) classification > A ALIMENTARY TRACT AND METABOLISM > A10 DRUGS USED IN DIABETES > A10B BLOOD GLUCOSE LOWERING DRUGS, EXCL. INSULINS > A10BX Other blood glucose lowering drugs, excl. insulins > A10BX17 Carfloglitazar
  Drug groups > Antidiabetic agent > DG01685  Insulin sensitizer > DG01795  PPAR gamma agonist > DG01732  Non-thiazolidinedione type PPAR agonist
  Target-based classification of drugs > Nuclear receptors > Thyroid hormone like receptors > Peroxisome proliferator-activated receptor (PPAR) > NR1C1 (PPARA)
  Target-based classification of drugs > Nuclear receptors > Thyroid hormone like receptors > Peroxisome proliferator-activated receptor (PPAR) > NR1C3 (PPARG)

[Comment]
  ATC code: A10BX17

[Cross-references]
  CAS: 2213406-75-6
  PubChem: 497620897
